Malonyl-CoA biosynthesis in Protochlamydia amoebophila (strain UWE25)

Class: Lipid metabolism

Sub-pathway: malonyl-CoA from acetyl-CoA
Step 1 of 1: Acetyl-coenzyme A carboxylase carboxyl transferase subunit alpha, gene accA (pc1164), UniProt Q6MC11, EC 2.1.3.15
  N(6)-carboxybiotinyl-L-lysyl-[protein] + acetyl-CoA = N(6)-biotinyl-L-lysyl-[protein] + malonyl-CoA [RHEA:54728]
  Location: Cytoplasm
  Function: Component of the acetyl coenzyme A carboxylase (ACC) complex. First, biotin carboxylase catalyzes the carboxylation of biotin on its carrier protein (BCCP) and then the CO(2) group is transferred by the carboxyltransferase to acetyl-CoA to form malonyl-CoA.
  Evidence for the pathway: by sequence model
Step 1 of 1: Acetyl-coenzyme A carboxylase carboxyl transferase subunit beta, gene accD (pc0269), UniProt Q6MEK6, EC 2.1.3.15
  N(6)-carboxybiotinyl-L-lysyl-[protein] + acetyl-CoA = N(6)-biotinyl-L-lysyl-[protein] + malonyl-CoA [RHEA:54728]
  Cofactors: Zn(2+)
  Location: Cytoplasm
  Evidence for the pathway: by sequence model
